3-phosphoshikimate 1-carboxyvinyltransferase (gene AROA, UniProt A7GXB4, HMDBP12964); also called 5-enolpyruvylshikimate-3-phosphate synthase, EPSP synthase, EPSPS

Organism: Campylobacter curvus 525.92
EC: 2.5.1.19
Specific function: Catalyzes the transfer of the enolpyruvyl moiety of phosphoenolpyruvate (PEP) to the 5-hydroxyl of shikimate-3-phosphate (S3P) to produce enolpyruvyl shikimate-3-phosphate and inorganic phosphate.
Domains: EPSP_synthase (PF00275)

Associated metabolites:
D-Erythrose; Shikimate-3-phosphate

Pathways:
Biosynthesis of amino acids (map01230); Biosynthesis of secondary metabolites (map01110); chorismate biosynthesis; Phenylalanine, tyrosine and tryptophan biosynthesis (map00400)

Gene Ontology:
Biological process: cellular amino acid biosynthetic process; aromatic amino acid family biosynthetic process; chorismate biosynthetic process
Cellular component: cytoplasm
Molecular function: 3-phosphoshikimate 1-carboxyvinyltransferase activity